TRPV4 channels in osteoarthritis
TRPV Channels in Osteoarthritis: A Comprehensive Review. Changshun Chen, et al. Biomolecules. 2024 Mar;14(3). PMC10968226, F2

Mechanisms of TRPV4 channels in osteoarthritis. Inflammatory factors such as IL-1β and TNF-α can promote TRPV4 channel opening; this causes a large influx of Ca2+ into the cell. Activation of TRPV4 channels promotes the expressions of Sox9, ACAN, and COL-II through the Ca2+/calmodulin (CaM) signaling pathway; this promotes chondrocyte formation and differentiation. However, the activation of TRPV4 channels leads to the release of inflammatory mediators (MMPs, IL-1β, IL-6, and TNF-α), contributing to the development and persistence of joint pain and inflammation. Created by Figdraw.com (https://www.figdraw.com)

Possible Homo sapiens genes, matched automatically to the figure's text: TRPV4, TNF, SOX9, ACAN
